Reaction: S-adenosyl-L-homocysteine homocysteinylribohydrolase
KEGG reaction R00194

## Equation
S-Adenosyl-L-homocysteine + H2O <=> S-Ribosyl-L-homocysteine + Adenine

## Compounds
  H2O (C00001, H2O)
  S-Adenosyl-L-homocysteine (C00021, C14H20N6O5S)
  Adenine (C00147, C5H5N5)
  S-Ribosyl-L-homocysteine (C03539, C9H17NO6S)

## Substrate-product pairs
  S-Adenosyl-L-homocysteine / Adenine (RC00063)
  S-Adenosyl-L-homocysteine / S-Ribosyl-L-homocysteine (RC00318)

## Pathways
  Cysteine and methionine metabolism (map00270)
  Metabolic pathways (map01100)
  Biosynthesis of amino acids (map01230)

## Modules
  Cysteine biosynthesis, methionine => cysteine (M00609)

## Enzymes
  adenosylhomocysteine nucleosidase (EC 3.2.2.9)

## Orthologs
  adenosylhomocysteine nucleosidase (mtnN, mtn, K01243): E. coli mtn
  adenosylhomocysteine/aminodeoxyfutalosine nucleosidase (K18284)

## Cross-references
  RHEA: 17808
